Ccdc40 (MGI:MGI:2443893)
GO-CAM causal activity model. Organism: Mus musculus.

Annotated activities:
- Ccdc40 acts causally upstream of or within axoneme assembly [PMID 26387594]
- Ccdc40 has no recorded molecular function [GO_REF:0000015]
- Ccdc40 acts causally upstream of or within determination of left/right symmetry [PMID 28182636]